# HrcA regulon

Organism: Mesorhizobium loti MAFF303099
Source: RegPrecise 3
Regulator type: Transcription factor
Regulation mode: repressor
Size: 10 genes in 5 operons
Method: comparative genomics reconstruction; positions are relative to the first gene's start codon

Regulated operons:
- groS-groL. Site: TTAGCACTCGCCTCTGCCGAGTGCTAA at -81 (score 7.1). Genes: groS (msr9341): Heat shock protein 60 family co-chaperone GroES; groL (mlr9342): Heat shock protein 60 family chaperone GroEL.
- groS-groL. Site: TTAGCACTCCCCAATAGCGAGTGCTAA at -79 (score 7.2). Genes: groS (msl5812): Heat shock protein 60 family co-chaperone GroES; groL (mll5810): Heat shock protein 60 family chaperone GroEL.
- groS-groL. Site: CTAGCACTCTCGCACGCCGAGTGCCAA at -183 (score 6.7). Genes: groS (mlr2393): Heat shock protein 60 family co-chaperone GroES; groL (mlr2394): Heat shock protein 60 family chaperone GroEL.
- groS-groL. Site: TTAGCACTCGCCCTTGGTGAGTGCTAA at -91 (score 7.2). Genes: groS (mll8202): Heat shock protein 60 family co-chaperone GroES; groL (mll8201): Heat shock protein 60 family chaperone GroEL.
- groS-groL. Site: TTGGCACTCCTATCTATCGAGTGCCAA at -80 (score 6.5). Genes: groS (mll2233): Heat shock protein 60 family co-chaperone GroES; groL (mll2232): Heat shock protein 60 family chaperone GroEL.

Biological process: Heat shock response
Effector: Heat shock
Regulator family: HrcA
Regulator locus tag: mll4621
Regulog: HrcA - Rhizobiales
